A pathway in Mus musculus.

Interactions:
- Il9r is linked to D
- D is linked to D
- D -> Shc1
- Irs2 -> Grb2
- Jak1 -> Jak1
- Jak1 -> Irs1
- Irs1 is linked to Irs2
- Irs1 -> Pik3r1
- Jak3 -> Jak3
- Stat3 -> Stat3 (dashed line)
- Kat5 -> Stat3
- Il2rg -> Jak3

Genes and proteins (24): Stat5b, Irs2, Socs3, Stat3, Map2k1, Jak1, Il2rg, Tyk2, Mapk3, Akt1, Stat1, Irs1, Pik3r1, Kat5, Il9r, Ptpn11, Il9, Stat5a, Grb2, Vcp, Map2k2, Shc1, Jak3, Mapk1

This is the pathway: IL-9 signaling pathway
Mus musculus pathway, WikiPathways WP10
This pathway was inferred from Homo sapiens pathway WP22(r20723)] with a 100% conversion rate.
Classified as: interleukin-9 signaling pathway

IL-9 is a multifunctional cytokine, belonging to a family of cytokines. IL-9 was initially reported as a T cell growth factor in mice. It is now known to target multiple cell types. It plays an important role in the expansion and recruitment of mast cells in response to intestinal nematode infection or during autoimmune encephalomyelitis. It is also known to act on various cell types known to be involved in asthma including T cells, B cells, mast cells, eosinophils, neutrophils, and epithelial cells. IL-9 can promote the expression of TGF-beta in lipopolysaccharide-induced monocytes and macrophages. IL-9 is also known to play important roles in conditions including airway inflammation, EAE, and parasitic infections. Mitogen-activated protein kinase pathway is activated transiently by IL-9, which in turn leads to the growth stimulation of hematopoietic cell lines. IL-9 signals through the heterodimeric receptor composed of a specific chain (IL-9R) and a gamma chain (IL2RG), which is shared between IL-2, IL-4, IL-7, IL15 and IL-21. The IL-9R and IL-2RG associates with JAK1 and JAK3 respectively. Receptor engagement results in JAK1- JAK3 cross phosphorylation and activation of the JAK proteins which leads to the activation of Signal transducer and activator of transcription (STAT-1, STAT-3 and STAT-5) and Insulin receptor substrate 1 and 2 (IRS1 and IRS2)/PI3K cascades. IL-9 stimulation also results in the activation of MEK/ERK signaling cascade.

Diagram labels: Accession Number: NetPath 20; Receptor; Ligand; Molecule in the pathway; Proteins in a complex interaction; CY->NU; (Protein-protein interaction); Reaction through unknown mechanisms/molecules; Autophosphorylation; Phosphorylation; Ubiquitination; Cytoplasm; Extracellular; Endosome; Endoplasmic reticulum; Golgi apparatus; Mitochondrion; Nucleus; Plasma membrane